Organism: Homo sapiens

Regulation collected from pathway and interaction resources:
- TNFSF13B (Tumor necrosis factor ligand superfamily member 13B) activates [this gene product] [BioGRID, CellChatDB, CellPhoneDB, CellTalkDB, EMBRACE, Fantom5, Guide2Pharma, HINT, HPMR, HPRD, ICELLNET, InnateDB, KEGG, Lit-BM-17, Ramilowski2015, SPIKE, STRING, UniProt, Wang, connectomeDB2020, iTALK, scConnect; PMID 10801128, 10908663, 10973284, 12571250, 12721620, 11239407, 17145710]
- TNFSF13 (Tumor necrosis factor ligand superfamily member 13) activates [this gene product] [CellChatDB, CellPhoneDB, CellTalkDB, Fantom5, Guide2Pharma, HPMR, HPRD, ICELLNET, KEGG, Kirouac2010, Ramilowski2015, SIGNOR, UniProt, Wang, connectomeDB2020, iTALK, scConnect; PMID 14764606, 10973284, 11239407, 11]
- CD70 (CD70 antigen) acts on [this gene product] [CellTalkDB; PMID 32103204]
- Signalling regulators without a cited paper, each activates [this gene product]: ANP32B [KEGG, Kirouac2010]; DTL [KEGG]; HLF, IL1B, IL4 [Wang]
- Signalling regulators without a cited paper, each inhibits [this gene product]: CD83 [Wang]
- POU2AF1 (POU domain class 2-associating factor 1) induces transcription of [this gene product] [TRRUST, DoRothEA confidence D; PMID 17621271]
- Binding partners, no direction known: TRAF1 [HPRD, SPIKE; PMID 10903733, 16713569]; TRAF2 [HPRD, SPIKE; PMID 10903733, 16713569]

Intercellular roles and location: adhesion, cell adhesion, cell surface, extracellular, intracellular, plasma membrane, plasma membrane transmembrane, receptor, transmembrane, transmembrane predicted

Target: TNFRSF17
Identifier: Q02223
Protein name: Tumor necrosis factor receptor superfamily member 17